L-phenylalanine degradation in Xanthomonas citri pv. citri (strain 306)

Class: Amino-acid degradation

Sub-pathway: acetoacetate and fumarate from L-phenylalanine
Step 4 of 6: Homogentisate 1,2-dioxygenase, gene hmgA (XAC0454), UniProt Q8PQ74, EC 1.13.11.5
  homogentisate + O2 = 4-maleylacetoacetate + H(+) [RHEA:15449]
  Cofactors: Fe cation
  Function: Involved in the catabolism of homogentisate (2,5-dihydroxyphenylacetate or 2,5-OH-PhAc), a central intermediate in the degradation of phenylalanine and tyrosine. Catalyzes the oxidative ring cleavage of the aromatic ring of homogentisate to yield maleylacetoacetate.
  Evidence for the pathway: by sequence model
